Text mining of the figure suggests these Homo sapiens genes: CD14, TLR1, TLR6, TLR2, TLR4

Caption: Proposed mechanism for pathogenesis due to H. pylori LPS. H. pylori LPS upregulates TLR4 and augments cell proliferation via TLR2 and the MEK1/2-ERK1/2 MAP kinase pathway in gastric epithelial cells. These activities likely enhance the inflammatory response by increasing the activity of LPS from strains with high endotoxic activity, as well as tumorigenesis.
Paper: Helicobacter pylori Lipopolysaccharides Upregulate Toll-Like Receptor 4 Expression and Proliferation of Gastric Epithelial Cells via the MEK1/2-ERK1/2 Mitogen-Activated Protein Kinase Pathway  . Shin-ichi Yokota, et al. Infect Immun. 2010 Jan;78(1):468-476. PMC2798195, F9
Pathway figure: Proposed mechanism for pathogenesis due to H
